SYVN1: pathway-derived functional interactions
Reactome functional interaction network. Organism: Homo sapiens.

SYVN1 acts on [catalysis, shared input] RPS27A, UBA52, UBB, UBC.
SYVN1 is acted on by [expression control] EP300.
SYVN1 is functionally linked, without direction, to [same complex, shared input] ERLEC1, OS9, SHH.
SYVN1 is functionally linked, without direction, to [same complex] DERL2, SEL1L, VCP.